AP1G2 (adaptor-related protein complex 1, gamma 2 subunit)
Signalling relations curated in SPIKE. Organism: Homo sapiens.

- Interacts with: XRN1 (IP) [PMID 16713569]; AP1S2 (IP) [PMID 16713569]; RABEP1 (IP) [PMID 16713569]; SYNRG (IP) [PMID 16713569]; AP1S1 (IP) [PMID 16713569]